Organism: Mus musculus

Receptors in cell-cell communication lists:
- Efna2 (Ephrin-A2): listed by Baccin 2020, ConnectomeDB2025; most lists have ligand and receptor the other way round; membrane ligand; curators' verdict: not expressed; PMID 10958785, 22568954
- Efna3 (Ephrin-A3): listed by Baccin 2020, ConnectomeDB2025; most lists have ligand and receptor the other way round; inferred from the human pair; membrane ligand; curators' verdict: not expressed; PMID 22568954
- Efna4 (Ephrin-A4): listed by Baccin 2020, ConnectomeDB2025; most lists have ligand and receptor the other way round; membrane ligand; curators' verdict: not expressed; PMID 22568954
- Efna5 (Ephrin-A5): listed by Baccin 2020, ConnectomeDB2025; most lists have ligand and receptor the other way round; inferred from the human pair; membrane ligand; curators' verdict: not expressed; PMID 22568954, 25993310
- Adam10 (Disintegrin and metalloproteinase domain-containing protein 10): listed by Baccin 2020; most lists have ligand and receptor the other way round; membrane ligand; curators' verdict: not expressed
- Efna1 (Ephrin-A1): listed by ConnectomeDB2025; most lists have ligand and receptor the other way round; PMID 22568954
- Efnb2 (Ephrin-B2): listed by Baccin 2020; most lists have ligand and receptor the other way round; membrane ligand; curators' verdict: not expressed

Ligand: Epha3
Protein name: Ephrin type-A receptor 3